Biosynthesis of Thermohexin A, Thermohexin B in Streptomyces thermolineatus

Organism: Streptomyces thermolineatus (NCBI taxon 44033)
Biosynthetic class: NRPS, Type I
Locus: NZ_CP173276.1, positions 2981214-3009527. Evidence linking the locus to the compound: Correlation of genomic and metabolomic data [doi:10.1016/j.tetlet.2025.155565]
Annotation: completeness unknown, quality questionable.

Compounds
Thermohexin A: C41H61N7O7, 763.4632 Da; SMILES CC[C@@H]([C@H]1C(N[C@H](C(N[C@H](CCCCN)C(N[C@H](C(N[C@H](C(C)C)C(N[C@H](CC(C)C)C(N1)=O)=O)=O)CC2=CC=CC=C2)=O)=O)CC3=CC=C(C=C3)O)=O)C; bioactivity: Antibiotic (antibacterial) (tested, not observed); structure evidence: Mass spectrometry [doi:10.1016/j.tetlet.2025.155565]; NMR [doi:10.1016/j.tetlet.2025.155565]; Other (Genomic analysis) [doi:10.1016/j.tetlet.2025.155565]
Thermohexin B: C42H63N7O7, 777.4789 Da; SMILES CC[C@@H]([C@H]1C(N[C@H](C(N[C@H](CCCCN)C(N[C@H](C(N[C@H]([C@@H](CC)C)C(N[C@H](CC(C)C)C(N1)=O)=O)=O)CC2=CC=CC=C2)=O)=O)CC3=CC=C(C=C3)O)=O)C; bioactivity: Antibiotic (antibacterial); structure evidence: Mass spectrometry [doi:10.1016/j.tetlet.2025.155565]; NMR [doi:10.1016/j.tetlet.2025.155565]; Other (Genomic Analysis) [doi:10.1016/j.tetlet.2025.155565]

References: doi:10.1016/j.tetlet.2025.155565